Conversion of angiotensinogen to angiotensin II
Homo sapiens pathway, WikiPathways WP4818
Classified as: angiotensin II signaling pathway; classic metabolic pathway

This pathway depicts the conversion of Angiotensinogen to Angiotensin II by enzymes of the Renin-Angiotensin-System (RAS) and Nonrenin-Angiotensin-System (NRAS). 
The NRAS pathway includes both direct and indirect conversion.

Steps of the pathway (the order is not curated; it follows the arrows of the diagram):
1. Angiotensinogen is converted to Angiotensin I (catalysed by CTSD, REN)
2. Angiotensinogen is converted to human angiotensin II (catalysed by CTSG)
3. Angiotensin I is converted to human angiotensin II (catalysed by CMA1, CTSG, ACE)

Gene products (5): CMA1, CTSG, ACE, CTSD, REN

Small molecules: Angiotensinogen (CHEBI:2720), human angiotensin II (CHEBI:2719), Angiotensin I (CHEBI:2718)

Diagram labels: RAS pathway; NRAS pathway
References:
- Karlsson C et al. (1998) Human adipose tissue expresses angiotensinogen and enzymes required for its conversion to angiotensin II. J Clin Endocrinol Metab. PMID 9814470